Compound: (R*,S*)-4-[1-Ethyl-2-(4-fluorophenyl)butyl]phenol
KEGG compound C15463

Properties
- Formula: C18H21FO
- Exact mass: 272.1576
- Mol weight: 272.3571

Cross-references
- PubChem: 17396460
- ChEBI: 79960
- NIKKAJI: J2.794.503A
